# Pafah2 (Platelet-activating factor acetylhydrolase 2, cytoplasmic, P83006), Rattus norvegicus

Lipid metabolism enzyme curated in SwissLipids (SLP:000000697). Curated reactions: 2.

- octadecasphing-4-enine + 1-O-hexadecyl-2-acetyl-sn-glycero-3-phosphocholine => N-(acetyl)-sphing-4-enine + H+ + 1-O-hexadecyl-sn-glycero-3-phosphocholine [RHEA:41409]
- 1-O-(alk-1Z-enyl)-sn-glycero-3-phosphoethanolamine + 1-O-hexadecyl-2-acetyl-sn-glycero-3-phosphocholine => 1-O-(1Z-alkenyl)-2-acetyl-sn-glycero-3-phosphoethanolamine + 1-O-hexadecyl-sn-glycero-3-phosphocholine [RHEA:41397]